# sparc
Organism: Homo sapiens
Source: HGNC, functional category of intercellular communication
Parent category: ligand regulator

Members (8):
FSTL1, SMOC1, SMOC2, SPARC, SPARCL1, SPOCK1, SPOCK2, SPOCK3